perfosfamide
Mus musculus, Comparative Toxicogenomics Database, MeSH C011272

Perfosfamide results in decreased expression of mRNA:
- Actb, Bmpr1b, Cxcl9, Egr1, Epha6, Eya1, Gli2, Hoxa11, Hras, Kl, Odc1, Pea15a, Pold1, Rad21, Sdf4, Sfrp2, Slc30a4, Smad1, Trim27, Ttf1, Ubb, Vim, Ywhaz (PMID 19429390)
- Terc, Tert (PMID 24571982)

Perfosfamide results in increased expression of mRNA:
- Abl1, C1d, E2f1, Gjc1, Hes1, Hif1a, Hoxa13, Hoxd10, Myo1b, Myog, Ndn, Tcf12, Vegfa, Wnt11 (PMID 19429390)
- Bbc3, Cdkn1a, Pmaip1 (PMID 17068108)

Perfosfamide results in increased expression of protein:
- Bax (PMID 16488414)
- Cdkn1a (PMID 17068108)
- Epas1 (PMID 23251655)
- Hif1a (PMID 19429390)

Perfosfamide results in increased activity of protein:
- Casp9 (PMID 16488414)

Perfosfamide affects the expression of mRNA:
- Foxf1 (PMID 19429390)

Interactions in context:
- perfosfamide promotes the reaction [TNF results in increased activity of CASP3 protein] (PMID 16488414)
- perfosfamide results in increased expression of and results in increased phosphorylation of and results in increased activity of TRP53 protein (PMID 17068108)

Effects on cell and tissue processes:
- perfosfamide promotes the reaction [TNF results in increased apoptotic DNA fragmentation], in Dermis, Endothelial Cells, Cell Line (PMID 16488414)
- perfosfamide results in increased cellular response to DNA damage stimulus, in Spermatogonia, Cell Line, Transformed (PMID 24571982)
